RHEA:74395: prostaglandin E1(out) + 2 (S)-lactate(in) = prostaglandin E1(in) + 2 (S)-lactate(out)

Participants:
- prostaglandin E1 [prostaglandin E1(1−)] (outside): CHEBI:57397; formula C20H33O5, charge -1; SMILES CCCCC[C@H](O)/C=C/[C@H]1[C@H](O)CC(=O)[C@@H]1CCCCCCC(=O)[O-]
- 2 x (S)-lactate (inside): CHEBI:16651; formula C3H5O3, charge -1; SMILES C[C@H](O)C(=O)[O-]
- prostaglandin E1 [prostaglandin E1(1−)] (inside): CHEBI:57397; formula C20H33O5, charge -1; SMILES CCCCC[C@H](O)/C=C/[C@H]1[C@H](O)CC(=O)[C@@H]1CCCCCCC(=O)[O-]
- 2 x (S)-lactate (outside): CHEBI:16651; formula C3H5O3, charge -1; SMILES C[C@H](O)C(=O)[O-]
Reaction SMILES (left to right): CCCCC[C@H](O)/C=C/[C@H]1[C@H](O)CC(=O)[C@@H]1CCCCCCC(=O)[O-].C[C@H](O)C(=O)[O-].C[C@H](O)C(=O)[O-]>>CCCCC[C@H](O)/C=C/[C@H]1[C@H](O)CC(=O)[C@@H]1CCCCCCC(=O)[O-].C[C@H](O)C(=O)[O-].C[C@H](O)C(=O)[O-]
Status: approved, transport across a membrane, chemically balanced.

Enzymes curated in Swiss-Prot (3 proteins, 3 organisms):
- Homo sapiens (Human): SLCO2A1, Solute carrier organic anion transporter family member 2A1 (Q92959; curator inference; PMID:8787677)
- Mus musculus (Mouse): Slco2a1, Solute carrier organic anion transporter family member 2A1 (Q9EPT5; by similarity)
- Rattus norvegicus (Rat): Slco2a1, Solute carrier organic anion transporter family member 2A1 (Q00910; by similarity)

Literature: PMID:8787677
